Reaction: Dehydrorabelomycin <=> Kinobscurinone
KEGG reaction R06671

Equation:
Dehydrorabelomycin <=> Kinobscurinone

Compounds:
- Dehydrorabelomycin (C12390, C19H12O5)
- Kinobscurinone (C12391, C18H10O5)

Substrate-product pairs:
- Dehydrorabelomycin / Kinobscurinone (RC02063)

Pathways:
- Biosynthesis of type II polyketide products (map01057)

Comment:
- multi-step reaction
